EC 4.2.3.174: (2E,6E)-hedycaryol synthase (BRENDA)

Hattan, J.; Shindo, K.; Ito, T.; Shibuya, Y.; Watanabe, A.; Tagaki, C.; Ohno, F.; Sasaki, T.; Ishii, J.; Kondo, A.; Misawa, N. Identification of a novel hedycaryol synthase gene isolated from Camellia brevistyla flowers and floral scent of Camellia cultivars (2016), Planta, 243, 959-972 .
Organisms: Camellia brevistyla
Protein: TPS1 (A0A140KFG9)
Substrates and products: (2E,6E)-farnesyl diphosphate + H2O -> (2E,6E)-hedycaryol + diphosphate
Source tissue: flower (specifically expressed in flowers); no expression in branches or leaves
Subunits: x * 64000, calculated
Cloning: expression in Escherchia coli
Names used: TPS1